Reaction: hhIYD-FMN + 4-Hydroxy-3-iodobenzoic acid <-> Enzyme-ligand complex (SABIO-RK)

Haliscomenobacter hydrossis: iodotyrosine deiodinase (EC 1.21.1.1), IYD (F4KU78). Source: Active Site Binding Is Not Sufficient for Reductive Deiodination by Iodotyrosine Deiodinase (PMID 28157283).
  4-Hydroxy-3-iodobenzoic acid + hhIYD-FMN => Enzyme-ligand complex